VCF1 (Homo sapiens): relations recorded in Comparative Toxicogenomics Database

VCF1 is affected by acrolein [PMID 32699268]; alpha-pinene [PMID 32699268]; benzo[a]pyrene [PMID 27901495]; cisplatin [PMID 27392435]; cyclosporin A [PMID 20106945]; doxorubicin [PMID 29803840]; ozone [PMID 32699268]; valproic acid [PMID 25979313, 29154799]; volatile organic compound [PMID 32699268].